Kinetic measurements of one enzymatic reaction
Amycolatopsis sp.: With a cytochrome as acceptor (EC 1.14.14 1.6.2), gcoA (P0DPQ7), gcoB (P0DPQ8). Source: A promiscuous cytochrome P450 aromatic O-demethylase for lignin bioconversion (PMID 29950589).
  forward direction; rate law Michaelis-Menten; recombinant; 25 °C; kcat/Km(o-Cresol) 1.7e+05 ± 2e+04 M^-1 s^-1, concentration(NADH) 0.0003 M, concentration(unknown compound) 2e-07 M, kcat 4.6 ± 0.1 s^-1, Km(o-Cresol) 2.7e-05 ± 3e-06 M, concentration(o-Cresol) 5e-06 to 0.0003 M

Reaction: NADH + O2 + 2-Methylanisole <-> NAD+ + H2O + Formaldehyde + o-Cresol (SABIO-RK)